hsa-miR-4252
Mus musculus, miRTarBase

Content: experimentally tested microRNA to target interactions; genes are those of the organism named

Weak evidence from HITS-CLIP聽, PMID 24038734 (2):
Srsf1, Ing5
